Neural crest cell migration enabled by zfhx4 Drer
GO-CAM causal activity model. Organism: Danio rerio.

Activities:
1. activity of zfhx4 [PMID 39320016]
   is causally upstream of or within neural crest cell migration [PMID 39320016]

Gene products: zfhx4